MNXR120965: beta-1,2-mannosidase

Reaction: 2 alpha-D-mannopyranose (MNXM1364106) = beta-D-mannopyranosyl-(1->2)-D-mannopyranose (MNXM44062) + H2O (WATER)
Mass and charge balanced.
Compounds:
- alpha-D-mannopyranose (MNXM1364106; chebi:28729), C6H12O6, charge 0, SMILES OC[C@H]1O[C@H](O)[C@@H](O)[C@@H](O)[C@@H]1O
- beta-D-mannopyranosyl-(1->2)-D-mannopyranose (MNXM44062; chebi:62037), C12H22O11, charge 0, SMILES OC[C@H]1O[C@@H](O[C@@H]2C(O)O[C@H](CO)[C@@H](O)[C@@H]2O)[C@@H](O)[C@@H](O)[C@@H]1O
- H2O (WATER; mnx:WATER), H2O, charge 0, SMILES [H]O[H]
EC numbers: 3.2.1.197 (beta-1,2-mannosidase)

The same reaction in each source database:
- MetaCyc RXN-17505: beta-1,2-D-mannobiose + H2O = 2 alpha-D-mannopyranose
- ModelSEED rxn45968: H2O + CPD-18909 = 2 alpha-D-Mannose
